L-methionine biosynthesis via de novo pathway in Leptospira biflexa serovar Patoc (strain Patoc 1 / Ames)

Class: Amino-acid biosynthesis

Sub-pathway: O-acetyl-L-homoserine from L-homoserine
Step 1 of 1: Homoserine O-acetyltransferase, gene metXA (LBF_1541), UniProt B0SHJ0, EC 2.3.1.31
  L-homoserine + acetyl-CoA = O-acetyl-L-homoserine + CoA [RHEA:13701]
  Location: Cytoplasm
  Evidence for the pathway: by sequence model
